A drug

Properties:
  Formula: C14H12N6O6
  Exact mass: 360.0818
  Mol weight: 360.28

Efficacy:
  Food additive (veterinary), Growth stimulant (veterinary)

Name of this drug: Nitrovin (BAN)
KEGG drug D02534
Also called: Difurazone; Nitrovin (TN)

Comment:
  veterinary medicine
  Same as: C19487

Cross-references:
  CAS: 804-36-4
  PubChem: 17396705
  ChEBI: 82516
  LigandBox: D02534
  NIKKAJI: J4.527F
